Fenitrothion
Chrysemys picta, Comparative Toxicogenomics Database, MeSH D005278

Interactions in context:
- Fenitrothion inhibits the reaction [[6-fluorotestosterone co-treated with Norgestrel] binds to and results in increased activity of AR protein] (PMID 33049310)
- Fenitrothion binds to and results in increased activity of ESR1 protein (PMID 33049310)
